MNXR162387: Presqualene synthase

Reaction: Presqualene diphosphate (MNXM1094061) + diphosphate (MNXM11) = 2 farnesyl diphosphate (MNXM1363834)
Not balanced or not checked.

The same reaction in each source database:
- BiGG PSQSYN (Presqualene synthase): Diphosphate + Presqualene diphosphate = 2 Farnesyl diphosphate
